MNXR105018: UDP-N-acetylglucosamine 3-dehydrogenase, NAD-dependent

Reaction: NADH (MNXM10) + UDP-2-acetamido-2-deoxy-alpha-D-ribo-hexopyranos-3-ulose (MNXM148531) = UDP-N-acetyl-alpha-D-glucosamine (MNXM1104529) + NAD(+) (MNXM8)
Not balanced or not checked.
Compounds:
- NADH (MNXM10; chebi:57945), C21H27N7O14P2, charge -2, SMILES NC(=O)C1=CN([C@@H]2O[C@H](COP(=O)([O-])OP(=O)([O-])OC[C@H]3O[C@@H](N4C=NC5=C4N=CN=C5N)[C@H](O)[C@@H]3O)[C@@H](O)[C@H]2O)C=CC1
- UDP-2-acetamido-2-deoxy-alpha-D-ribo-hexopyranos-3-ulose (MNXM148531; biggM:uacgamo)
- UDP-N-acetyl-alpha-D-glucosamine (MNXM1104529; chebi:57705), C17H25N3O17P2, charge -2, SMILES CC(=O)N[C@H]1[C@@H](OP(=O)([O-])OP(=O)([O-])OC[C@H]2O[C@@H](N3C=CC(=O)NC3=O)[C@H](O)[C@@H]2O)O[C@H](CO)[C@@H](O)[C@@H]1O
- NAD(+) (MNXM8; chebi:57540), C21H26N7O14P2, charge -1, SMILES NC(=O)C1=CC=C[N+]([C@@H]2O[C@H](COP(=O)([O-])OP(=O)([O-])OC[C@H]3O[C@@H](N4C=NC5=C4N=CN=C5N)[C@H](O)[C@@H]3O)[C@@H](O)[C@H]2O)=C1

The same reaction in each source database:
- BiGG UACGAMDH (UDP-N-acetylglucosamine 3-dehydrogenase, NAD-dependent): H+ + Nicotinamide adenine dinucleotide - reduced + UDP-2-acetamido-2-deoxy-alpha-D-ribo-hexopyranos-3-ulose = Nicotinamide adenine dinucleotide + UDP-N-acetyl-D-glucosamine
